MNXR169070: reaction in the MetaNetX namespace

Reaction: D-ribitol 5-phosphate + H2O = ribitol + phosphate
Mass and charge balanced.
Compounds:
- D-ribitol 5-phosphate (MNXM1092921; chebi:57695), C5H11O8P, charge -2, SMILES O=P([O-])([O-])OC[C@@H](O)[C@@H](O)[C@@H](O)CO
- H2O (WATER; mnx:WATER), H2O, charge 0, SMILES [H]O[H]
- ribitol (MNXM1820; chebi:15963), C5H12O5, charge 0, SMILES OC[C@@H](O)[C@@H](O)[C@@H](O)CO
- phosphate (MNXM9; chebi:43474), HO4P, charge -2, SMILES [H]OP(=O)([O-])[O-]

The same reaction in each source database:
- Rhea 47648: D-ribitol 5-phosphate + H2O = ribitol + phosphate
